ACAT1 (Homo sapiens): relations recorded in PathBank
These relations were computed from reaction records, so a cited paper may support only one of the underlying steps.

ACAT1 catalyses a step that follows the step catalysed by ACLY [PMID 17371050, 22718913]; ACSS2 [PMID 10843999, 17371050]; ALAS1 [PMID 676035, 1939222, 2095458, 2263504, 3709573, 5725512 and 2 more]; BAAT [PMID 5725512, 17371050]; COASY [PMID 5725512, 11923312, 17371050]; CRAT [PMID 676035, 3759988, 5725512, 8584017, 11257506, 12526798 and 1 more]; CS [PMID 676035, 3709573, 6824331, 9792662, 9809442, 9933076 and 5 more]; GCAT [PMID 676035, 2263504, 3536927, 5725512, 10712613, 17371050 and 2 more]; GLYAT [PMID 657530, 676035, 931988, 3705620, 3707752, 3709573 and 6 more]; GNPNAT1 [PMID 5725512, 17371050]; GPAM [PMID 5725512, 17371050]; PDHA1 [PMID 676035, 3174635, 9045657, 12372595, 16049940, 16436377 and 2 more]; PDHB [PMID 676035, 3174635, 9045657, 12372595, 16049940, 16436377 and 2 more]; SUCLG1 [PMID 676035, 3709573, 9765290, 9765291, 10727444, 13181903 and 6 more]; SUCLG2 [PMID 676035, 3709573, 9765290, 9765291, 10727444, 13181903 and 5 more].
ACAT1 catalyses a step that precedes the step catalysed by ACSM2B [PMID 3705620, 5862532, 10434065, 11470804, 12616642, 20167786 and 1 more]; ACSS2 [PMID 10843999, 17371050]; CRAT [PMID 676035, 3759988, 5725512, 11257506, 12526798, 17371050]; CS [PMID 676035, 3709573, 6824331, 9792662, 9809442, 9933076 and 5 more]; GCAT [PMID 676035, 3536927, 5725512, 10712613, 17371050, 20167786 and 1 more]; GNPNAT1 [PMID 5725512, 17371050]; PDHA1 [PMID 676035, 3174635, 9045657, 12372595, 16049940, 16436377 and 2 more]; PDHB [PMID 676035, 3174635, 9045657, 12372595, 16049940, 16436377 and 2 more]; SLC27A2 [PMID 8584017, 9784915, 10198260, 10479480, 17371050, 21683154]; SUCLG1 [PMID 676035, 9765291, 13783048]; SUCLG2 [PMID 676035, 9765291, 13783048].